Diagnostic and Therapeutic Perspectives Associated to Cobalamin-Dependent Metabolism and Transcobalamins’ Synthesis in Solid Cancers
Diagnostic and Therapeutic Perspectives Associated to Cobalamin-Dependent Metabolism and Transcobalamins’ Synthesis in Solid Cancers. Valentin Lacombe, et al. Nutrients. 2022 May;14(10):2058. PMC9145230, F2

Metabolic pathways directly or indirectly related to the methylcobalamin. Notes: Methylcobalamin is a cofactor for methionine synthase, which is the central enzyme of the one-carbon metabolism (metabolites in bold) that includes the folate cycle (left) and the methionine cycle (right). Two methionine salvage pathways are not represented in this figure: a first salvage pathway allows methionine synthesis from homocysteine and betaine thanks to the cobalamin independent betaine-homocysteine methyltransferase, and a second salvage pathway allows the methionine synthesis from SAM via the polyamine pathway. B9: vitamin B9; AMP: adenosine monophosphate; DHF: dihydrofolate; GMP: guanosine monophosphate; IMP: inosine monophosphate; MAT(A2): methionine adenosyltransferase (notably MATA2); mB12: methylcobalamin; MS: methionine synthase; MT: methyltransferases; MTHFR: methylenetetrahydrofolate reductase; SAH: S-adenosylhomocysteine; SAHH: SAH hydrolase; SAM: S-adenosylmethionine; THF: tetrahydrofolate; TMP: thymidine monophosphate; UMP: uridine monophosphate. Figure created with BioRender.com accessed on 25 April 2022.
